ATAD2 (ATPase family, AAA domain containing 2)
Signalling relations curated in SPIKE. Organism: Homo sapiens.

- Downstream: ATAD2 activates (+) the regulation of MYC by ESR1, acting on ESR1 [Zou 2007, PMID 17998543]
- Downstream: ATAD2 activates (+) E2F1 by mrna stability [Zou 2007, PMID 17998543]
- Downstream: ATAD2 activates (+) MYC by physical interaction [Ciro 2009, PMID 19843847]
- Downstream: ATAD2 activates (+) AR by physical interaction [Zou 2009, PMID 19318566]
- Downstream: ATAD2 activates (+) ESR1 [Zou 2007, PMID 17998543]